RHEA:21256: 3-phosphoshikimate 1-carboxyvinyltransferase (part 1 of 4)

Enzyme classification: EC 2.5.1.19, 3-phosphoshikimate 1-carboxyvinyltransferase
Equation: 3-phosphoshikimate + phosphoenolpyruvate = 5-O-(1-carboxyvinyl)-3-phosphoshikimate + phosphate
Left side:
- 3-phosphoshikimate [3-phosphonatoshikimate(3−)]: CHEBI:145989; formula C7H8O8P, charge -3; SMILES O=C([O-])C1=C[C@@H](OP(=O)([O-])[O-])[C@@H](O)[C@H](O)C1
- phosphoenolpyruvate [phosphonatoenolpyruvate]: CHEBI:58702; formula C3H2O6P, charge -3; SMILES C=C(OP(=O)([O-])[O-])C(=O)[O-]
Right side:
- 5-O-(1-carboxyvinyl)-3-phosphoshikimate [5-O-(1-carboxylatovinyl)-3-phosphonatoshikimate]: CHEBI:57701; formula C10H9O10P, charge -4; SMILES C=C(O[C@@H]1CC(C(=O)[O-])=C[C@@H](OP(=O)([O-])[O-])[C@H]1O)C(=O)[O-]
- phosphate [hydrogenphosphate]: CHEBI:43474; formula HO4P, charge -2; SMILES O=P([O-])([O-])O
Reaction SMILES (left to right): O=C([O-])C1=C[C@@H](OP(=O)([O-])[O-])[C@@H](O)[C@H](O)C1.C=C(OP(=O)([O-])[O-])C(=O)[O-]>>C=C(O[C@@H]1CC(C(=O)[O-])=C[C@@H](OP(=O)([O-])[O-])[C@H]1O)C(=O)[O-].O=P([O-])([O-])O
Status: approved, chemically balanced.
Gene Ontology function: GO:0003866 3-phosphoshikimate 1-carboxyvinyltransferase activity
Cross-references: EcoCyc 2.5.1.19-RXN; MetaCyc 2.5.1.19-RXN; KEGG R03460

Enzymes curated in Swiss-Prot (650 proteins, 645 organisms):
- Agrobacterium sp. (strain CP4): aroA, 3-phosphoshikimate 1-carboxyvinyltransferase (Q9R4E4; physiological direction left-to-right; experimental; PMID:16916934)
- Escherichia coli (strain K12): aroA, 3-phosphoshikimate 1-carboxyvinyltransferase (P0A6D3; physiological direction left-to-right; experimental; PMID:12430021, PMID:13129913, PMID:16225867, PMID:17855366, PMID:17958399, PMID:19211556, PMID:6229418)
- Mycobacterium tuberculosis (strain ATCC 25618 / H37Rv): aroA, 3-phosphoshikimate 1-carboxyvinyltransferase (P9WPY5; physiological direction left-to-right; experimental; PMID:11483005)
- Petunia hybrida (Petunia): EPSPS, 3-phosphoshikimate 1-carboxyvinyltransferase, chloroplastic (P11043; physiological direction left-to-right; experimental; PMID:1939260)
- Streptococcus pneumoniae serotype 4 (strain ATCC BAA-334 / TIGR4): aroA, 3-phosphoshikimate 1-carboxyvinyltransferase (Q9S400; physiological direction left-to-right; experimental; PMID:10601870)
- Acaryochloris marina (strain MBIC 11017): aroA, 3-phosphoshikimate 1-carboxyvinyltransferase (B0C218; physiological direction left-to-right; by sequence model)
- Acetivibrio thermocellus (strain ATCC 27405 / DSM 1237 / JCM 9322 / NBRC 103400 / NCIMB 10682 / NRRL B-4536 / VPI 7372) (Clostridium thermocellum): aroA, 3-phosphoshikimate 1-carboxyvinyltransferase (A3DK03; physiological direction left-to-right; by sequence model)
- Achromobacter sp. (strain LBAA): aroA, 3-phosphoshikimate 1-carboxyvinyltransferase (P0A2Y5; physiological direction left-to-right; by sequence model)
- Acidiphilium cryptum (strain JF-5): aroA, 3-phosphoshikimate 1-carboxyvinyltransferase (A5FUH8; physiological direction left-to-right; by sequence model)
- Acidithiobacillus ferrooxidans (strain ATCC 23270 / DSM 14882 / CIP 104768 / NCIMB 8455) (Ferrobacillus ferrooxidans (strain ATCC 23270)): aroA, 3-phosphoshikimate 1-carboxyvinyltransferase (B7J781; physiological direction left-to-right; by sequence model)
- Acidithiobacillus ferrooxidans (strain ATCC 53993 / BNL-5-31) (Leptospirillum ferrooxidans (ATCC 53993)): aroA, 3-phosphoshikimate 1-carboxyvinyltransferase (B5EQ20; physiological direction left-to-right; by sequence model)
- Acidothermus cellulolyticus (strain ATCC 43068 / DSM 8971 / 11B): aroA, 3-phosphoshikimate 1-carboxyvinyltransferase (A0LS98; physiological direction left-to-right; by sequence model)
- Actinobacillus pleuropneumoniae serotype 3 (strain JL03): aroA, 3-phosphoshikimate 1-carboxyvinyltransferase (B0BNY1; physiological direction left-to-right; by sequence model)
- Actinobacillus pleuropneumoniae serotype 5b (strain L20): aroA, 3-phosphoshikimate 1-carboxyvinyltransferase (A3N063; physiological direction left-to-right; by sequence model)
- Actinobacillus pleuropneumoniae serotype 7 (strain AP76): aroA, 3-phosphoshikimate 1-carboxyvinyltransferase (B3GXD4; physiological direction left-to-right; by sequence model)
- Actinobacillus succinogenes (strain ATCC 55618 / DSM 22257 / CCUG 43843 / 130Z): aroA, 3-phosphoshikimate 1-carboxyvinyltransferase (A6VMU5; physiological direction left-to-right; by sequence model)
- Aeromonas salmonicida: aroA, 3-phosphoshikimate 1-carboxyvinyltransferase (Q03321; physiological direction left-to-right; by sequence model)
- Aeromonas salmonicida (strain A449): aroA, 3-phosphoshikimate 1-carboxyvinyltransferase (A4SM13; physiological direction left-to-right; by sequence model)
- Aeropyrum pernix (strain ATCC 700893 / DSM 11879 / JCM 9820 / NBRC 100138 / K1): aroA, 3-phosphoshikimate 1-carboxyvinyltransferase (Q9YEK9; physiological direction left-to-right; by sequence model)
- Afipia carboxidovorans (strain ATCC 49405 / DSM 1227 / KCTC 32145 / OM5) (Oligotropha carboxidovorans): aroA, 3-phosphoshikimate 1-carboxyvinyltransferase (B6JCN2; physiological direction left-to-right; by sequence model)
- Ajellomyces capsulatus (strain G186AR / H82 / ATCC MYA-2454 / RMSCC 2432) (Darling's disease fungus) (Histoplasma capsulatum): HCBG_03893, Pentafunctional AROM polypeptide (C0NL63; by sequence model)
- Ajellomyces capsulatus (strain H143) (Darling's disease fungus) (Histoplasma capsulatum): HCDG_03716, Pentafunctional AROM polypeptide (C6HCG7; by sequence model)
- Ajellomyces dermatitidis (strain ER-3 / ATCC MYA-2586) (Blastomyces dermatitidis): BDCG_01028, Pentafunctional AROM polypeptide (C5G8R4; by sequence model)
- Akkermansia muciniphila (strain ATCC BAA-835 / DSM 22959 / JCM 33894 / BCRC 81048 / CCUG 64013 / CIP 107961 / Muc): aroA, 3-phosphoshikimate 1-carboxyvinyltransferase (B2UN97; physiological direction left-to-right; by sequence model)
- Aliarcobacter butzleri (strain RM4018) (Arcobacter butzleri): aroA, 3-phosphoshikimate 1-carboxyvinyltransferase (A8EWE5; physiological direction left-to-right; by sequence model)
- Aliivibrio fischeri (strain ATCC 700601 / ES114) (Vibrio fischeri): aroA, 3-phosphoshikimate 1-carboxyvinyltransferase (Q5E3Z0; physiological direction left-to-right; by sequence model)
- Aliivibrio fischeri (strain MJ11) (Vibrio fischeri): aroA, 3-phosphoshikimate 1-carboxyvinyltransferase (B5FG60; physiological direction left-to-right; by sequence model)
- Aliivibrio salmonicida (strain LFI1238) (Vibrio salmonicida (strain LFI1238)): aroA, 3-phosphoshikimate 1-carboxyvinyltransferase (B6EIX8; physiological direction left-to-right; by sequence model)
- Alkalilimnicola ehrlichii (strain ATCC BAA-1101 / DSM 17681 / MLHE-1): aroA, 3-phosphoshikimate 1-carboxyvinyltransferase (Q0AA54; physiological direction left-to-right; by sequence model)
- Alkaliphilus metalliredigens (strain QYMF): aroA, 3-phosphoshikimate 1-carboxyvinyltransferase (A6TL04; physiological direction left-to-right; by sequence model)
- Alkaliphilus oremlandii (strain OhILAs) (Clostridium oremlandii (strain OhILAs)): aroA, 3-phosphoshikimate 1-carboxyvinyltransferase (A8MH16; physiological direction left-to-right; by sequence model)
- Anaeromyxobacter dehalogenans (strain 2CP-C): aroA, 3-phosphoshikimate 1-carboxyvinyltransferase (Q2IMC8; physiological direction left-to-right; by sequence model)
- Anaeromyxobacter dehalogenans (strain ATCC BAA-258 / DSM 21875 / 2CP-1): aroA, 3-phosphoshikimate 1-carboxyvinyltransferase (B8J8W7; physiological direction left-to-right; by sequence model)
- Anaeromyxobacter sp. (strain Fw109-5): aroA, 3-phosphoshikimate 1-carboxyvinyltransferase (A7H6S6; physiological direction left-to-right; by sequence model)
- Anaeromyxobacter sp. (strain K): aroA, 3-phosphoshikimate 1-carboxyvinyltransferase (B4ULJ1; physiological direction left-to-right; by sequence model)
- Aquifex aeolicus (strain VF5): aroA, 3-phosphoshikimate 1-carboxyvinyltransferase (O67494; physiological direction left-to-right; by sequence model)
- Arabidopsis thaliana (Mouse-ear cress): At2g45300, 3-phosphoshikimate 1-carboxyvinyltransferase, chloroplastic (P05466; physiological direction left-to-right; by similarity)
- Archaeoglobus fulgidus (strain ATCC 49558 / DSM 4304 / JCM 9628 / NBRC 100126 / VC-16): aroA, 3-phosphoshikimate 1-carboxyvinyltransferase (O28775; physiological direction left-to-right; by sequence model)
- Arthroderma otae (strain ATCC MYA-4605 / CBS 113480) (Microsporum canis): MCYG_04845, Pentafunctional AROM polypeptide (C5FQ73; by sequence model)
- Aspergillus clavatus (strain ATCC 1007 / CBS 513.65 / DSM 816 / NCTC 3887 / NRRL 1 / QM 1276 / 107): aroM, Pentafunctional AROM polypeptide (A1CP85; by sequence model)
- Aspergillus fischeri (strain ATCC 1020 / DSM 3700 / CBS 544.65 / FGSC A1164 / JCM 1740 / NRRL 181 / WB 181) (Neosartorya fischeri): aroM, Pentafunctional AROM polypeptide (A1D244; by sequence model)
- Aspergillus flavus (strain ATCC 200026 / FGSC A1120 / IAM 13836 / NRRL 3357 / JCM 12722 / SRRC 167): aroM, Pentafunctional AROM polypeptide (B8N4Q9; by sequence model)
- Aspergillus fumigatus (strain ATCC MYA-4609 / CBS 101355 / FGSC A1100 / Af293) (Neosartorya fumigata): aroM, Pentafunctional AROM polypeptide (Q4WS76; by sequence model)
- Aspergillus fumigatus (strain CBS 144.89 / FGSC A1163 / CEA10) (Neosartorya fumigata): aroM, Pentafunctional AROM polypeptide (B0XRM8; by sequence model)
- Aspergillus nidulans (strain FGSC A4 / ATCC 38163 / CBS 112.46 / NRRL 194 / M139) (Emericella nidulans): aromA, Pentafunctional AROM polypeptide (P07547; by sequence model)
- Aspergillus oryzae (strain ATCC 42149 / RIB 40) (Yellow koji mold): aroM, Pentafunctional AROM polypeptide (Q2UCP6; by sequence model)
- Aspergillus terreus (strain NIH 2624 / FGSC A1156): aroM, Pentafunctional AROM polypeptide (Q0D0F3; by sequence model)
- Bacillus anthracis: aroA, 3-phosphoshikimate 1-carboxyvinyltransferase (Q81P64; physiological direction left-to-right; by sequence model)
- Bacillus anthracis (strain A0248): aroA, 3-phosphoshikimate 1-carboxyvinyltransferase (C3NZR4; physiological direction left-to-right; by sequence model)
- Bacillus anthracis (strain CDC 684 / NRRL 3495): aroA, 3-phosphoshikimate 1-carboxyvinyltransferase (C3LF06; physiological direction left-to-right; by sequence model)
- Bacillus cereus (strain 03BB102): aroA, 3-phosphoshikimate 1-carboxyvinyltransferase (C1EYX7; physiological direction left-to-right; by sequence model)
- Bacillus cereus (strain AH187): aroA, 3-phosphoshikimate 1-carboxyvinyltransferase (B7HVH9; physiological direction left-to-right; by sequence model)
- Bacillus cereus (strain AH820): aroA, 3-phosphoshikimate 1-carboxyvinyltransferase (B7JSV5; physiological direction left-to-right; by sequence model)
- Bacillus cereus (strain ATCC 10987 / NRS 248): aroA, 3-phosphoshikimate 1-carboxyvinyltransferase (Q736A7; physiological direction left-to-right; by sequence model)
- Bacillus cereus (strain ATCC 14579 / DSM 31 / CCUG 7414 / JCM 2152 / NBRC 15305 / NCIMB 9373 / NCTC 2599 / NRRL B-3711): aroA, 3-phosphoshikimate 1-carboxyvinyltransferase (Q81C45; physiological direction left-to-right; by sequence model)
- Bacillus cereus (strain B4264): aroA, 3-phosphoshikimate 1-carboxyvinyltransferase (B7H636; physiological direction left-to-right; by sequence model)
- Bacillus cereus (strain G9842): aroA, 3-phosphoshikimate 1-carboxyvinyltransferase (B7ILG9; physiological direction left-to-right; by sequence model)
- Bacillus cereus (strain ZK / E33L): aroA, 3-phosphoshikimate 1-carboxyvinyltransferase (Q63A07; physiological direction left-to-right; by sequence model)
- Bacillus cytotoxicus (strain DSM 22905 / CIP 110041 / 391-98 / NVH 391-98): aroA, 3-phosphoshikimate 1-carboxyvinyltransferase (A7GN56; physiological direction left-to-right; by sequence model)
- Bacillus licheniformis (strain ATCC 14580 / DSM 13 / JCM 2505 / CCUG 7422 / NBRC 12200 / NCIMB 9375 / NCTC 10341 / NRRL NRS-1264 / Gibson 46): aroA, 3-phosphoshikimate 1-carboxyvinyltransferase (Q65I39; physiological direction left-to-right; by sequence model)
- Bacillus pumilus (strain SAFR-032): aroA, 3-phosphoshikimate 1-carboxyvinyltransferase (A8FEJ4; physiological direction left-to-right; by sequence model)
- Bacillus subtilis (strain 168): aroA, 3-phosphoshikimate 1-carboxyvinyltransferase (P20691; physiological direction left-to-right; by sequence model)
- Bacillus thuringiensis (strain Al Hakam): aroA, 3-phosphoshikimate 1-carboxyvinyltransferase (A0RFD1; physiological direction left-to-right; by sequence model)
- Bacillus thuringiensis subsp. konkukian (strain 97-27): aroA, 3-phosphoshikimate 1-carboxyvinyltransferase (Q6HHF8; physiological direction left-to-right; by sequence model)
- Bacillus velezensis (strain DSM 23117 / BGSC 10A6 / LMG 26770 / FZB42) (Bacillus amyloliquefaciens subsp. plantarum): aroA, 3-phosphoshikimate 1-carboxyvinyltransferase (A7Z612; physiological direction left-to-right; by sequence model)
- Bacteroides fragilis (strain ATCC 25285 / DSM 2151 / CCUG 4856 / JCM 11019 / LMG 10263 / NCTC 9343 / Onslow / VPI 2553 / EN-2): aroA, 3-phosphoshikimate 1-carboxyvinyltransferase (Q5LHG9; physiological direction left-to-right; by sequence model)
- Bacteroides fragilis (strain YCH46): aroA, 3-phosphoshikimate 1-carboxyvinyltransferase (Q64YD8; physiological direction left-to-right; by sequence model)
- Bartonella henselae (strain ATCC 49882 / DSM 28221 / CCUG 30454 / Houston 1) (Rochalimaea henselae): aroA, 3-phosphoshikimate 1-carboxyvinyltransferase (Q6G545; physiological direction left-to-right; by sequence model)
- Bartonella quintana (strain Toulouse) (Rochalimaea quintana): aroA, 3-phosphoshikimate 1-carboxyvinyltransferase (Q6G0X3; physiological direction left-to-right; by sequence model)
- Bartonella tribocorum (strain DSM 28219 / CCUG 45778 / CIP 105476 / IBS 506): aroA, 3-phosphoshikimate 1-carboxyvinyltransferase (A9ILL7; physiological direction left-to-right; by sequence model)
- Baumannia cicadellinicola subsp. Homalodisca coagulata: aroA, 3-phosphoshikimate 1-carboxyvinyltransferase (Q1LTL1; physiological direction left-to-right; by sequence model)
- Bifidobacterium longum (strain DJO10A): aroA, 3-phosphoshikimate 1-carboxyvinyltransferase (B3DSQ0; physiological direction left-to-right; by sequence model)
- Blastomyces gilchristii (strain SLH14081) (Blastomyces dermatitidis): BDBG_02999, Pentafunctional AROM polypeptide (C5JKE6; by sequence model)
- Blochmanniella floridana: aroA, 3-phosphoshikimate 1-carboxyvinyltransferase (Q7VR41; physiological direction left-to-right; by sequence model)
- Blochmanniella pennsylvanica (strain BPEN): aroA, 3-phosphoshikimate 1-carboxyvinyltransferase (Q492S6; physiological direction left-to-right; by sequence model)
- Bordetella avium (strain 197N): aroA, 3-phosphoshikimate 1-carboxyvinyltransferase (Q2L2S7; physiological direction left-to-right; by sequence model)
- Bordetella bronchiseptica (strain ATCC BAA-588 / NCTC 13252 / RB50) (Alcaligenes bronchisepticus): aroA, 3-phosphoshikimate 1-carboxyvinyltransferase (Q9RND7; physiological direction left-to-right; by sequence model)
- Bordetella parapertussis (strain 12822 / ATCC BAA-587 / NCTC 13253): aroA, 3-phosphoshikimate 1-carboxyvinyltransferase (Q7W602; physiological direction left-to-right; by sequence model)
- Bordetella pertussis (strain Tohama I / ATCC BAA-589 / NCTC 13251): aroA, 3-phosphoshikimate 1-carboxyvinyltransferase (P12421; physiological direction left-to-right; by sequence model)
- Bordetella petrii (strain ATCC BAA-461 / DSM 12804 / CCUG 43448 / CIP 107267 / Se-1111R): aroA, 3-phosphoshikimate 1-carboxyvinyltransferase (A9IJI7; physiological direction left-to-right; by sequence model)
- Brachyspira hyodysenteriae (strain ATCC 49526 / WA1): aroA, 3-phosphoshikimate 1-carboxyvinyltransferase (C0QZK3; physiological direction left-to-right; by sequence model)
- Bradyrhizobium diazoefficiens (strain JCM 10833 / BCRC 13528 / IAM 13628 / NBRC 14792 / USDA 110): aroA, 3-phosphoshikimate 1-carboxyvinyltransferase (Q89WF2; physiological direction left-to-right; by sequence model)
- Bradyrhizobium sp. (strain BTAi1 / ATCC BAA-1182): aroA, 3-phosphoshikimate 1-carboxyvinyltransferase (A5E8B1; physiological direction left-to-right; by sequence model)
- Bradyrhizobium sp. (strain ORS 278): aroA, 3-phosphoshikimate 1-carboxyvinyltransferase (A4YJJ3; physiological direction left-to-right; by sequence model)
- Brassica napus (Rape): 3-phosphoshikimate 1-carboxyvinyltransferase, chloroplastic (P17688; physiological direction left-to-right; by similarity)
- Brevibacillus brevis (strain 47 / JCM 6285 / NBRC 100599): aroA, 3-phosphoshikimate 1-carboxyvinyltransferase (C0ZCE9; physiological direction left-to-right; by sequence model)
- Brucella abortus (strain 2308): aroA, 3-phosphoshikimate 1-carboxyvinyltransferase (Q2YPN6; physiological direction left-to-right; by sequence model)
- Brucella abortus (strain S19): aroA, 3-phosphoshikimate 1-carboxyvinyltransferase (B2S7T0; physiological direction left-to-right; by sequence model)
- Brucella abortus biovar 1 (strain 9-941): aroA, 3-phosphoshikimate 1-carboxyvinyltransferase (P0C100; physiological direction left-to-right; by sequence model)
- Brucella anthropi (strain ATCC 49188 / DSM 6882 / CCUG 24695 / JCM 21032 / LMG 3331 / NBRC 15819 / NCTC 12168 / Alc 37) (Ochrobactrum anthropi): aroA, 3-phosphoshikimate 1-carboxyvinyltransferase (A6WUV8; physiological direction left-to-right; by sequence model)
- Brucella canis (strain ATCC 23365 / NCTC 10854 / RM-666): aroA, 3-phosphoshikimate 1-carboxyvinyltransferase (A9M6N0; physiological direction left-to-right; by sequence model)
- Brucella melitensis biotype 1 (strain ATCC 23456 / CCUG 17765 / NCTC 10094 / 16M): aroA, 3-phosphoshikimate 1-carboxyvinyltransferase (Q8YEG1; physiological direction left-to-right; by sequence model)
- Brucella melitensis biotype 2 (strain ATCC 23457): aroA, 3-phosphoshikimate 1-carboxyvinyltransferase (C0RG90; physiological direction left-to-right; by sequence model)
- Brucella suis (strain ATCC 23445 / NCTC 10510): aroA, 3-phosphoshikimate 1-carboxyvinyltransferase (B0CI45; physiological direction left-to-right; by sequence model)
- Brucella suis biovar 1 (strain 1330): aroA, 3-phosphoshikimate 1-carboxyvinyltransferase (Q8G3C4; physiological direction left-to-right; by sequence model)
- Buchnera aphidicola subsp. Acyrthosiphon pisum (strain 5A): aroA, 3-phosphoshikimate 1-carboxyvinyltransferase (B8D9A1; physiological direction left-to-right; by sequence model)
- Buchnera aphidicola subsp. Acyrthosiphon pisum (strain APS) (Acyrthosiphon pisum symbiotic bacterium): aroA, 3-phosphoshikimate 1-carboxyvinyltransferase (P57396; physiological direction left-to-right; by sequence model)
- Buchnera aphidicola subsp. Acyrthosiphon pisum (strain Tuc7): aroA, 3-phosphoshikimate 1-carboxyvinyltransferase (B8D7K3; physiological direction left-to-right; by sequence model)
- Buchnera aphidicola subsp. Baizongia pistaciae (strain Bp): aroA, 3-phosphoshikimate 1-carboxyvinyltransferase (P59416; physiological direction left-to-right; by sequence model)
- Buchnera aphidicola subsp. Cinara cedri (strain Cc): aroA, 3-phosphoshikimate 1-carboxyvinyltransferase (Q057N6; physiological direction left-to-right; by sequence model)
- Buchnera aphidicola subsp. Schizaphis graminum (strain Sg): aroA, 3-phosphoshikimate 1-carboxyvinyltransferase (Q59178; physiological direction left-to-right; by sequence model)
- Burkholderia ambifaria (strain ATCC BAA-244 / DSM 16087 / CCUG 44356 / LMG 19182 / AMMD) (Burkholderia cepacia (strain AMMD)): aroA, 3-phosphoshikimate 1-carboxyvinyltransferase (Q0BH93; physiological direction left-to-right; by sequence model)
- Burkholderia ambifaria (strain MC40-6): aroA, 3-phosphoshikimate 1-carboxyvinyltransferase (B1YV33; physiological direction left-to-right; by sequence model)
- Burkholderia cenocepacia (strain ATCC BAA-245 / DSM 16553 / LMG 16656 / NCTC 13227 / J2315 / CF5610) (Burkholderia cepacia (strain J2315)): aroA, 3-phosphoshikimate 1-carboxyvinyltransferase (B4EB42; physiological direction left-to-right; by sequence model)
- Burkholderia cenocepacia (strain HI2424): aroA, 3-phosphoshikimate 1-carboxyvinyltransferase (A0K5M1; physiological direction left-to-right; by sequence model)
- Burkholderia lata (strain ATCC 17760 / DSM 23089 / LMG 22485 / NCIMB 9086 / R18194 / 383): aroA, 3-phosphoshikimate 1-carboxyvinyltransferase (Q39IG1; physiological direction left-to-right; by sequence model)
- Burkholderia multivorans (strain ATCC 17616 / 249): aroA, 3-phosphoshikimate 1-carboxyvinyltransferase (A9ADV6; physiological direction left-to-right; by sequence model)
- Burkholderia orbicola (strain AU 1054): aroA, 3-phosphoshikimate 1-carboxyvinyltransferase (Q1BY28; physiological direction left-to-right; by sequence model)
- Burkholderia orbicola (strain MC0-3): aroA, 3-phosphoshikimate 1-carboxyvinyltransferase (B1JXR9; physiological direction left-to-right; by sequence model)
- Burkholderia pseudomallei (Pseudomonas pseudomallei): aroA, 3-phosphoshikimate 1-carboxyvinyltransferase (P39915; physiological direction left-to-right; by sequence model)
- Burkholderia pseudomallei (strain K96243): aroA, 3-phosphoshikimate 1-carboxyvinyltransferase (Q63X54; physiological direction left-to-right; by sequence model)
- Burkholderia vietnamiensis (strain G4 / LMG 22486) (Burkholderia cepacia (strain R1808)): aroA, 3-phosphoshikimate 1-carboxyvinyltransferase (A4JCH4; physiological direction left-to-right; by sequence model)
- Caldanaerobacter subterraneus subsp. tengcongensis (strain DSM 15242 / JCM 11007 / NBRC 100824 / MB4) (Thermoanaerobacter tengcongensis): aroA, 3-phosphoshikimate 1-carboxyvinyltransferase (Q8RB11; physiological direction left-to-right; by sequence model)
- Caldicellulosiruptor bescii (strain ATCC BAA-1888 / DSM 6725 / KCTC 15123 / Z-1320) (Anaerocellum thermophilum): aroA, 3-phosphoshikimate 1-carboxyvinyltransferase (B9MQK4; physiological direction left-to-right; by sequence model)
- Caldicellulosiruptor saccharolyticus (strain ATCC 43494 / DSM 8903 / Tp8T 6331): aroA, 3-phosphoshikimate 1-carboxyvinyltransferase (A4XMY4; physiological direction left-to-right; by sequence model)
- Caldivirga maquilingensis (strain ATCC 700844 / DSM 13496 / JCM 10307 / IC-167): aroA, 3-phosphoshikimate 1-carboxyvinyltransferase (A8MB38; physiological direction left-to-right; by sequence model)
- Campylobacter concisus (strain 13826): aroA, 3-phosphoshikimate 1-carboxyvinyltransferase (A8Z6D5; physiological direction left-to-right; by sequence model)
- Campylobacter curvus (strain 525.92): aroA, 3-phosphoshikimate 1-carboxyvinyltransferase (A7GXB4; physiological direction left-to-right; by sequence model)
- Campylobacter fetus subsp. fetus (strain 82-40): aroA, 3-phosphoshikimate 1-carboxyvinyltransferase (A0RQC5; physiological direction left-to-right; by sequence model)
- Campylobacter hominis (strain ATCC BAA-381 / DSM 21671 / CCUG 45161 / LMG 19568 / NCTC 13146 / CH001A): aroA, 3-phosphoshikimate 1-carboxyvinyltransferase (A7I0N1; physiological direction left-to-right; by sequence model)
- Campylobacter jejuni (strain RM1221): aroA, 3-phosphoshikimate 1-carboxyvinyltransferase (Q5HUR3; physiological direction left-to-right; by sequence model)
- Campylobacter jejuni subsp. doylei (strain ATCC BAA-1458 / RM4099 / 269.97): aroA, 3-phosphoshikimate 1-carboxyvinyltransferase (A7H3F2; physiological direction left-to-right; by sequence model)
- Campylobacter jejuni subsp. jejuni serotype O:2 (strain ATCC 700819 / NCTC 11168): aroA, 3-phosphoshikimate 1-carboxyvinyltransferase (P0C630; physiological direction left-to-right; by sequence model)
- Campylobacter jejuni subsp. jejuni serotype O:23/36 (strain 81-176): aroA, 3-phosphoshikimate 1-carboxyvinyltransferase (A1VZM9; physiological direction left-to-right; by sequence model)
- Campylobacter jejuni subsp. jejuni serotype O:6 (strain 81116 / NCTC 11828): aroA, 3-phosphoshikimate 1-carboxyvinyltransferase (A8FLU4; physiological direction left-to-right; by sequence model)
- Candida albicans (strain SC5314 / ATCC MYA-2876) (Yeast): ARO1, Pentafunctional AROM polypeptide (Q5AME2; by sequence model)
- Candida dubliniensis (strain CD36 / ATCC MYA-646 / CBS 7987 / NCPF 3949 / NRRL Y-17841) (Yeast): ARO1, Pentafunctional AROM polypeptide (B9WFG1; by sequence model)
- Candida glabrata (strain ATCC 2001 / BCRC 20586 / JCM 3761 / NBRC 0622 / NRRL Y-65 / CBS 138) (Yeast) (Nakaseomyces glabratus): ARO1, Pentafunctional AROM polypeptide (Q6FIV4; by sequence model)
- Candida tropicalis (strain ATCC MYA-3404 / T1) (Yeast): ARO1, Pentafunctional AROM polypeptide (C5M1X2; by sequence model)
- Carboxydothermus hydrogenoformans (strain ATCC BAA-161 / DSM 6008 / Z-2901): aroA, 3-phosphoshikimate 1-carboxyvinyltransferase (Q3AAT7; physiological direction left-to-right; by sequence model)
- Caulobacter sp. (strain K31): aroA, 3-phosphoshikimate 1-carboxyvinyltransferase (B0T270; physiological direction left-to-right; by sequence model)
- Caulobacter vibrioides (strain ATCC 19089 / CIP 103742 / CB 15) (Caulobacter crescentus): aroA, 3-phosphoshikimate 1-carboxyvinyltransferase (Q9A2H2; physiological direction left-to-right; by sequence model)
- Caulobacter vibrioides (strain NA1000 / CB15N) (Caulobacter crescentus): aroA, 3-phosphoshikimate 1-carboxyvinyltransferase (B8H6A8; physiological direction left-to-right; by sequence model)
- Cellvibrio japonicus (strain Ueda107) (Pseudomonas fluorescens subsp. cellulosa): aroA, 3-phosphoshikimate 1-carboxyvinyltransferase (B3PJM0; physiological direction left-to-right; by sequence model)
- Cereibacter sphaeroides (strain ATCC 17023 / DSM 158 / JCM 6121 / CCUG 31486 / LMG 2827 / NBRC 12203 / NCIMB 8253 / ATH 2.4.1.) (Rhodobacter sphaeroides): aroA, 3-phosphoshikimate 1-carboxyvinyltransferase (Q3IW89; physiological direction left-to-right; by sequence model)
- Cereibacter sphaeroides (strain ATCC 17029 / ATH 2.4.9) (Rhodobacter sphaeroides): aroA, 3-phosphoshikimate 1-carboxyvinyltransferase (A3PPV7; physiological direction left-to-right; by sequence model)
- Chelativorans sp. (strain BNC1): aroA, 3-phosphoshikimate 1-carboxyvinyltransferase (Q11C97; physiological direction left-to-right; by sequence model)
- Chlamydia abortus (strain DSM 27085 / S26/3) (Chlamydophila abortus): aroA, 3-phosphoshikimate 1-carboxyvinyltransferase (Q5L5F4; physiological direction left-to-right; by sequence model)
- Chlamydia caviae (strain ATCC VR-813 / DSM 19441 / 03DC25 / GPIC) (Chlamydophila caviae): aroA, 3-phosphoshikimate 1-carboxyvinyltransferase (Q822G0; physiological direction left-to-right; by sequence model)
- Chlamydia felis (strain Fe/C-56) (Chlamydophila felis): aroA, 3-phosphoshikimate 1-carboxyvinyltransferase (Q255H3; physiological direction left-to-right; by sequence model)
- Chlamydia muridarum (strain MoPn / Nigg): aroA, 3-phosphoshikimate 1-carboxyvinyltransferase (Q9PK28; physiological direction left-to-right; by sequence model)
- Chlamydia pneumoniae (Chlamydophila pneumoniae): aroA, 3-phosphoshikimate 1-carboxyvinyltransferase (Q9Z6M0; physiological direction left-to-right; by sequence model)
- Chlamydia trachomatis serovar A (strain ATCC VR-571B / DSM 19440 / HAR-13): aroA, 3-phosphoshikimate 1-carboxyvinyltransferase (Q3KLZ0; physiological direction left-to-right; by sequence model)
- Chlamydia trachomatis serovar D (strain ATCC VR-885 / DSM 19411 / UW-3/Cx): aroA, 3-phosphoshikimate 1-carboxyvinyltransferase (O84371; physiological direction left-to-right; by sequence model)
- Chlamydia trachomatis serovar L2 (strain ATCC VR-902B / DSM 19102 / 434/Bu): aroA, 3-phosphoshikimate 1-carboxyvinyltransferase (B0B7T5; physiological direction left-to-right; by sequence model)
- Chlamydia trachomatis serovar L2b (strain UCH-1/proctitis): aroA, 3-phosphoshikimate 1-carboxyvinyltransferase (B0BC00; physiological direction left-to-right; by sequence model)
- Chlorobaculum parvum (strain DSM 263 / NCIMB 8327) (Chlorobium vibrioforme subsp. thiosulfatophilum): aroA, 3-phosphoshikimate 1-carboxyvinyltransferase (B3QQU6; physiological direction left-to-right; by sequence model)
- Chlorobaculum tepidum (strain ATCC 49652 / DSM 12025 / NBRC 103806 / TLS) (Chlorobium tepidum): aroA, 3-phosphoshikimate 1-carboxyvinyltransferase (Q8KB71; physiological direction left-to-right; by sequence model)
- Chlorobium chlorochromatii (strain CaD3): aroA, 3-phosphoshikimate 1-carboxyvinyltransferase (Q3AQ41; physiological direction left-to-right; by sequence model)
- Chlorobium limicola (strain DSM 245 / NBRC 103803 / 6330): aroA, 3-phosphoshikimate 1-carboxyvinyltransferase (B3EGN4; physiological direction left-to-right; by sequence model)
- Chlorobium luteolum (strain DSM 273 / BCRC 81028 / 2530) (Pelodictyon luteolum): aroA, 3-phosphoshikimate 1-carboxyvinyltransferase (Q3B659; physiological direction left-to-right; by sequence model)
- Chlorobium phaeobacteroides (strain BS1): aroA, 3-phosphoshikimate 1-carboxyvinyltransferase (B3ENJ1; physiological direction left-to-right; by sequence model)
- Chlorobium phaeobacteroides (strain DSM 266 / SMG 266 / 2430): aroA, 3-phosphoshikimate 1-carboxyvinyltransferase (A1BIP2; physiological direction left-to-right; by sequence model)
- Chlorobium phaeovibrioides (strain DSM 265 / 1930) (Prosthecochloris vibrioformis (strain DSM 265)): aroA, 3-phosphoshikimate 1-carboxyvinyltransferase (A4SD12; physiological direction left-to-right; by sequence model)
- Chloroflexus aggregans (strain MD-66 / DSM 9485): aroA, 3-phosphoshikimate 1-carboxyvinyltransferase (B8GC95; physiological direction left-to-right; by sequence model)
- Chloroflexus aurantiacus (strain ATCC 29364 / DSM 637 / Y-400-fl): aroA, 3-phosphoshikimate 1-carboxyvinyltransferase (B9LFL8; physiological direction left-to-right; by sequence model)
- Chloroflexus aurantiacus (strain ATCC 29366 / DSM 635 / J-10-fl): aroA, 3-phosphoshikimate 1-carboxyvinyltransferase (A9WBA4; physiological direction left-to-right; by sequence model)
- Chloroherpeton thalassium (strain ATCC 35110 / GB-78): aroA, 3-phosphoshikimate 1-carboxyvinyltransferase (B3QZC7; physiological direction left-to-right; by sequence model)
- Citrifermentans bemidjiense (strain ATCC BAA-1014 / DSM 16622 / JCM 12645 / Bem) (Geobacter bemidjiensis): aroA, 3-phosphoshikimate 1-carboxyvinyltransferase (B5E9T1; physiological direction left-to-right; by sequence model)
